Regulator: LTB4R
Type: protein
Organism: Homo sapiens
Identifier: Q15722
Protein name: Leukotriene B4 receptor 1

Targets:
- LTB4R up-regulates the activity of GNA12 by binding. PMID 31160049, PMID 35302493
- LTB4R up-regulates the activity of GNA13 by binding. PMID 35302493
- LTB4R up-regulates the activity of GNA14 by binding. PMID 31160049, PMID 35302493
- LTB4R up-regulates the activity of GNA15 by binding. PMID 35302493
- LTB4R up-regulates the activity of GNAI1 by binding. PMID 31160049, PMID 35302493
- LTB4R up-regulates the activity of GNAI2 by binding. PMID 35302493
- LTB4R up-regulates the activity of GNAI3 by binding. PMID 31160049
- LTB4R up-regulates the activity of GNAO1 by binding. PMID 35302493, PMID 31160049
- LTB4R up-regulates the activity of GNAQ by binding. PMID 35302493
- LTB4R up-regulates the activity of GNAZ by binding. PMID 35302493